Possible Homo sapiens genes, matched automatically to the figure's text: EPO, EPOR, JAK2, BAD

Caption: EPO-induced intracellular signaling pathways Erythropoietin and its receptor signaling through JAK2 activate multiple downstream signaling molecules including STAT5, PI3K/Akt, NF-κB, and MAPK. These factors may play an important role in inflammation and neuroprogression in the nervous system.
Paper: Erythropoietin Pathway: A Potential Target for the Treatment of Depression. Chongyang Ma, et al. Int J Mol Sci. 2016 May;17(5):677. PMC4881503, F1
Pathway figure: EPO-induced intracellular signaling pathways Erythropoietin and its receptor signaling through JAK2 activate multiple downstream signaling molecules including STAT5, PI3K/Akt, NFKB, and MAPK
